Organism: Xenopus laevis

Steps in order:

Step 1. Binding
Reaction: ERK1/2_p {phosphorylated} + Mkp3 -> ERK1/2_p:Mkp3 {form 2}
Takes place in: cytosol
Where:
  ERK1/2_p: any of MAPK3, MAPK1
  Mkp3: any of DUSP6
  ERK1/2_p:Mkp3 {form 2} = complex of Mkp3, ERK1/2_p {phosphorylated}
Evidence (PubMed): 15704110

Members (sub-pathways included) (0): 
Homo sapiens genes: DUSP6, IGS_0000040, MAPK1, MAPK3

These steps make up the pathway: Negative feedback regulation of FGF8 signaling by Mkp3 (Xenopus) ( FGF signaling pathway )
INOH (Pathway Commons 12) MI0035537

Child pathways:
- Gene expression of Mkp3 ( FGF signaling pathway ) (followed by: )

Evidence (PubMed): 15704110